putative peptide zinc metalloprotease protein
KEGG ortholog K16922
Symbol: yydH

[Functional classification]
- KEGG Orthology (KO) > Brite Hierarchies > Protein families: metabolism > Peptidases and inhibitors
- Peptidases and inhibitors > Metallo peptidases > Family M50: S2P protease family

[Genes in model organisms]
- Bacillus subtilis subsp. subtilis 168: yydH

[References]
- Butcher BG et al. The yydFGHIJ operon of Bacillus subtilis encodes a peptide that induces the LiaRS two-component system. J Bacteriol 189:8616-25 (2007) PMID:17921301
